Ortholog: tetratricopeptide repeat protein 8
KEGG ortholog K16781
Symbol: TTC8, BBS8

Diseases:
  Bardet-Biedl syndrome (H00418)
  Retinitis pigmentosa (H00527)

Functional classification:
  KEGG Orthology (KO) > Brite Hierarchies > Protein families: signaling and cellular processes > Cilium and associated proteins
  Cilium and associated proteins > Primary cilia and associated proteins > BBSome

Genes in model organisms:
  Homo sapiens (human): TTC8
  Mus musculus (house mouse): Ttc8
  Drosophila melanogaster (fruit fly): BBS8
  Caenorhabditis elegans (nematode): bbs-8
  Rattus norvegicus (rat): Ttc8
  Danio rerio (zebrafish): ttc8

Cross-references:
  GO: 0034464

References:
  Nachury MV et al. A core complex of BBS proteins cooperates with the GTPase Rab8 to promote ciliary membrane biogenesis. Cell 129:1201-13 (2007) PMID:17574030
